desotamide biosynthetic gene cluster from Streptomyces scopuliridis (MIBiG BGC0001196)

Organism: Streptomyces scopuliridis (NCBI taxon 452529)
Biosynthetic class: NRPS, Type I
Locus: KP769807.1
Annotation: completeness unknown, quality questionable.

Compounds
- desotamide: C35H52N8O7, 696.3959 Da; SMILES CC[C@@H](C)[C@H]1C(=O)N[C@H](C(=O)NCC(=O)N[C@H](C(=O)N[C@H](C(=O)N[C@@H](C(=O)N1)CC(C)C)CC(C)C)CC2=CNC3=CC=CC=C32)CC(=O)N

Genes, in cluster order
- AJW76700.1 (474 aa, + strand): hypothetical protein
- AJW76701.1 (160 aa, + strand): transcriptional regulator. predicted role: regulatory
- AJW76702.1 (233 aa, + strand): hydrolase. predicted role: biosynthetic, additional
- AJW76703.1 (305 aa, - strand): DsaA
- AJW76704.1 (270 aa, - strand): DsaB
- AJW76705.1 (167 aa, - strand): DsaC
- AJW76706.1 (377 aa, - strand): DsaD. domain order Aminotran_4
- AJW76707.1 (124 aa, - strand): DsaE. predicted role: biosynthetic, additional; domains PF07366
- AJW76708.1 (69 aa, - strand): DsaF. predicted role: biosynthetic, additional
- AJW76709.1 (2642 aa, - strand): DsaG. predicted role: biosynthetic; domain order Condensation_LCL - AMP-binding - PCP - Condensation_LCL - AMP-binding - PCP - Epimerization - TIGR01720
- AJW76710.1 (2255 aa, - strand): DsaH. predicted role: biosynthetic; domain order AMP-binding - PCP - Epimerization - TIGR01720 - Condensation_DCL - AMP-binding - PCP
- AJW76711.1 (2377 aa, - strand): DsaI. predicted role: biosynthetic; domain order AMP-binding - PCP - Condensation_LCL - AMP-binding - PCP - Epimerization - TIGR01720
- AJW76712.1 (469 aa, - strand): DsaJ. predicted role: biosynthetic, additional
- AJW76713.1 (919 aa, - strand): DsaK
- AJW76714.1 (226 aa, - strand): DsaL. predicted role: transport
- AJW76715.1 (403 aa, + strand): DsaM. predicted role: regulatory
- AJW76716.1 (219 aa, + strand): DsaN. predicted role: regulatory
- AJW76717.1 (149 aa, - strand): DsaO
- AJW76718.1 (228 aa, + strand): DsaP. predicted role: biosynthetic, additional; domain order Thioesterase
- AJW76719.1 (379 aa, + strand): DsaQ. predicted role: regulatory
- AJW76720.1 (518 aa, + strand): ATP-binding protein. predicted role: transport
- AJW76721.1 (657 aa, + strand): inner-membrane translocator. predicted role: transport

Assembly line
Modules named Unk have no recorded position, so they may be out of order or listed twice.
Module Unk01 on AJW76709.1 (NRPS type1): adenylation selecting tryptophan [Structure-based inference; Sequence-based prediction]
Module Unk02 on AJW76709.1 (NRPS type1): adenylation selecting leucine [Structure-based inference; Sequence-based prediction]
Module Unk03 on AJW76710.1 (NRPS type1): adenylation selecting leucine [Structure-based inference; Sequence-based prediction]
Module Unk04 on AJW76710.1 (NRPS type1): adenylation selecting valine, allo-isoleucine [Structure-based inference; Sequence-based prediction]
Module Unk05 on AJW76711.1 (NRPS type1): adenylation selecting asparagine, aspartic acid [Structure-based inference; Sequence-based prediction]
Module Unk06 on AJW76711.1 (NRPS type1): adenylation selecting glycine [Structure-based inference; Sequence-based prediction]

References: PMID 25747118